Type: chemical
Organism: Homo sapiens

Targets:
1. [this chemical] down-regulates the activity of NR3C2 by chemical inhibition. PMID 18038968

Regulator: eplerenone
Identifier: CHEBI:31547